Pathway figure: Revised metabolic pathway of glycerol bioconversion to 1,3-propanediol and n-butanol in C
Paper: Metabolic and proteomic analyses of product selectivity and redox regulation in Clostridium pasteurianum grown on glycerol under varied iron availability. Christin Groeger, et al. Microb Cell Fact. 2017;16:64. PMC5395762, F5

Caption: Revised metabolic pathway of glycerol bioconversion to 1,3-propanediol and n-butanol in C. pasteurianum. a Molar formation of H2 over consumed glycerol b 1,3-PDO productivity over the ratio PFOR/H2-ase c Molar ratio of butyrate to acetate under Fe+ and Fe− conditions
